Pathway figure: Mechanisms by which exosomes derived from cancer stem cells (CSCs) regulate drug resistance in the tumor microenvironment
Paper: Role of Exosomal miRNAs and the Tumor Microenvironment in Drug Resistance. Patrick Santos, et al. Cells. 2020 Jun;9(6):1450. PMC7349227, F3

Caption: Mechanisms by which exosomes derived from cancer stem cells (CSCs) regulate drug resistance in the tumor microenvironment. Exosomal miRNAs secreted by CSCs are transferred to sensitive cancer cells and inhibit the pro-apoptotic property of FOXO3a and activates the mTOR signaling pathway, which is directly associated with inhibition of apoptosis and tumor progression, thereby blocking the drug-induced apoptosis. Exosomes can promote drug resistance to sensitive cells by transferring ABC transporters (drug efflux pumps) that actively export drugs out of the cell.
